SynGO synapse annotation of Kcna1
GO-CAM causal activity model. Organism: Rattus norvegicus.
Rationale: Immunostaining in Calyx in wistar Rats. 22/1/2017 Pim: -Fig.5 bargraph: synaptophysin-colocalized Kv signal is regarded as presynaptic localization. The remaining signal (exlcluding the nucleus) is caused by Kv localized to the soma of MNTB cells; for the calyx of held these are considered to represent postsynaptic Kv channels. [see: http://www.nature.com/neuro/journal/v8/n4/images/nn0405-402-F1.gif] -"Intrinsic component ..." element derived from the TM domains of the Kv channel subunit.. Experimental description: MM: Immunocytochemistry. Wistar rats (13-15 d old) were anesthetized with Nembutal and transcardially perfused with a fixative (4% parafor- maldehyde and 0.1% picric acid in 0.1 M sodium phosphate, pH 7.4). After fixation, rats were decapitated, and tissue blocks of the brainstem including the MNTB region were removed for postfixation for 1 d at 4°C
Gene products: Kcna1

Annotated activities:
1. activity of Kcna1 [confocal microscopy, immunodetection assay: PMID 14614103]
   occurs in: postsynaptic membrane (part of calyx of Held) [PMID 14614103]

2. activity of Kcna1 [confocal microscopy, immunodetection assay: PMID 14614103]
   occurs in: postsynaptic membrane (part of glutamatergic synapse (part of brainstem)) [PMID 14614103]